Reaction: 3-O-methylkaempferol (MNXM10060) + S-adenosyl-L-homocysteine (MNXM1102167) + H(+) (MNXM1) = (S)-S-adenosyl-L-methionine (MNXM1363766) + kaempferol (MNXM1672)
Mass and charge balanced.
Compounds:
- 3-O-methylkaempferol (MNXM10060; chebi:194073), C16H11O6, charge -1, SMILES COC1=C(C2=CC=C(O)C=C2)OC2=C(C1=O)C(O)=CC([O-])=C2
- S-adenosyl-L-homocysteine (MNXM1102167; chebi:57856), C14H20N6O5S, charge 0, SMILES NC1=NC=NC2=C1N=CN2[C@@H]1O[C@H](CSCC[C@H]([NH3+])C(=O)[O-])[C@@H](O)[C@H]1O
- H(+) (MNXM1; mnx:PROTON), H, charge 1, SMILES [H+]
- (S)-S-adenosyl-L-methionine (MNXM1363766; chebi:142094), C15H23N6O5S, charge 1, SMILES C[S@@+](CC[C@H]([NH3+])C(=O)[O-])C[C@H]1O[C@@H](N2C=NC3=C2N=CN=C3N)[C@H](O)[C@@H]1O
- kaempferol (MNXM1672; chebi:58573), C15H9O6, charge -1, SMILES O=C1C([O-])=C(C2=CC=C(O)C=C2)OC2=C1C(O)=CC(O)=C2

The same reaction in each source database:
- SABIO-RK: S-Adenosyl-L-methionine + Kaempferol = S-Adenosyl-L-homocysteine + 3-Methoxyapigenin

Names: quercetin 3-O-methyltransferase
EC numbers: 2.1.1.76 (quercetin 3-O-methyltransferase)
Source identifiers: SABIO-RK 4665
MetaNetX MNXR195800
